Organism: Ectopseudomonas mendocina (strain ymp) (Pseudomonas mendocina)

Sub-pathway: L-isoleucine from 2-oxobutanoate
Step 2 of 4: Ketol-acid reductoisomerase (NADP(+)), gene ilvC (Pmen_1009), UniProt A4XR11, EC 1.1.1.86
  (2R)-2,3-dihydroxy-3-methylbutanoate + NADP(+) = (2S)-2-acetolactate + NADPH + H(+) [RHEA:22068]
  (2R,3R)-2,3-dihydroxy-3-methylpentanoate + NADP(+) = (S)-2-ethyl-2-hydroxy-3-oxobutanoate + NADPH + H(+) [RHEA:13493]
  Cofactors: Mg(2+)
  Evidence for the pathway: by sequence model
Step 3 of 4: Dihydroxy-acid dehydratase, gene ilvD (Pmen_4205), UniProt A4Y036, EC 4.2.1.9
  (2R)-2,3-dihydroxy-3-methylbutanoate => 3-methyl-2-oxobutanoate + H2O [RHEA:24809]
  (2R,3R)-2,3-dihydroxy-3-methylpentanoate => (S)-3-methyl-2-oxopentanoate + H2O [RHEA:27694]
  Cofactors: [2Fe-2S] cluster, Mg(2+)
  Evidence for the pathway: by sequence model

Pathway: L-isoleucine biosynthesis (amino-acid biosynthesis) in Ectopseudomonas mendocina (strain ymp) (Pseudomonas mendocina).
